MNXR178049: UDP-sugar sugarphosphohydrolase

Reaction: UMP (MNXM1104823) + alpha-D-hexose 1-phosphate (MNXM733627) = a UDP-monosaccharide (MNXM5982) + H2O (WATER)
Not balanced or not checked.
EC numbers: 3.6.1.45 (UDP-sugar diphosphatase)

The same reaction in each source database:
- ModelSEED rxn27416 (UDP-sugar sugarphosphohydrolase; UDP-sugar diphosphatase; UDP-sugar hydrolase; UDP-sugar pyrophosphatase; UDPSUGARHYDRO-RXN.c; nucleosidediphosphate-sugar diphosphatase; nucleosidediphosphate-sugar pyrophosphatase): H2O + UDP-sugar = 2 H+ + UMP + Alpha-D-aldose-1-phosphates
- ModelSEED rxn27417 (UDP-sugar sugarphosphohydrolase; UDP-sugar diphosphatase; UDP-sugar hydrolase; UDP-sugar pyrophosphatase; UDPSUGARHYDRO-RXN.p; nucleosidediphosphate-sugar diphosphatase; nucleosidediphosphate-sugar pyrophosphatase): H2O + UDP-sugar = 2 H+ + UMP + Alpha-D-aldose-1-phosphates
